Organism: Escherichia coli K-12 MG1655
EC: 1.1.1.127, 1.1.1.-
General function: Involved in 2-deoxy-D-gluconate 3-dehydrogenase activity
Specific function: Catalyzes the reduction of 2,5-diketo-3-deoxygluconate (DKII or 4,6-dihydroxy-2,5-dioxohexanoate) into 2-keto-3- deoxygluconate (KDG or 2-dehydro-3-deoxygluconate) with a concomitant oxidation of NADH

Pathways
Collection of Reactions without pathways (PW001891); Pentose and glucuronate interconversions (ec00040)

Metabolites
(4S)-4,6-Dihydroxy-2,5-dioxohexanoate; 2-Deoxygluconate; 2-Keto-3-deoxy-D-gluconic acid; 3-Dehydro-2-deoxy-D-gluconate; Hydrogen ion; NAD; NADH

Gene Ontology
Function: 2-deoxy-D-gluconate 3-dehydrogenase activity; binding; catalytic activity; NAD or NADH binding; nucleotide binding; oxidoreductase activity; oxidoreductase activity, acting on CH-OH group of donors; oxidoreductase activity, acting on the CH-OH group of donors, NAD or NADP as acceptor
Process: metabolic process; oxidation reduction

References
PMID 9278503, PMID 1766386, PMID 16738553, PMID 2836407

Protein: 2-dehydro-3-deoxy-D-gluconate 5-dehydrogenase (kduD, b2842, UniProt P37769); also called 2-keto-3-deoxygluconate 5-dehydrogenase, 2-keto-3-deoxygluconate oxidoreductase, KDG oxidoreductase